A KEGG ortholog group

[Reactions catalysed]
  HCO3- + H+ <=> CO2 + H2O (R10092)

[Pathways]
  Nitrogen metabolism (map00910)
  Metabolic pathways (map01100)
  Proximal tubule bicarbonate reclamation (map04964)

[Diseases]
  Retinitis pigmentosa (H00527)

[Functional classification]
  KEGG Orthology (KO) > Brite Hierarchies > Protein families: signaling and cellular processes > Exosome
  KEGG Orthology (KO) > Brite Hierarchies > Protein families: signaling and cellular processes > Glycosylphosphatidylinositol (GPI)-anchored proteins
  Enzymes > 4. Lyases > 4.2  Carbon-oxygen lyases > 4.2.1  Hydro-lyases > 4.2.1.1  carbonic anhydrase
  Exosome > Exosomal proteins > Exosomal proteins of other body fluids (saliva and urine)
  Glycosylphosphatidylinositol (GPI)-anchored proteins > Enzymes

The ortholog described above: carbonic anhydrase 4
KEGG ortholog K18246
Symbol: CA4
EC: 4.2.1.1

[Genes in model organisms]
  Homo sapiens (human): CA4
  Mus musculus (house mouse): Ca4
  Rattus norvegicus (rat): Ca4
  Danio rerio (zebrafish): ca4c, ca4b, ca4a, zgc:153760, ca15b

[Cross-references]
  GO: 0004089

[References]
  Yang Z et al. Mutant carbonic anhydrase 4 impairs pH regulation and causes retinal photoreceptor degeneration. Hum Mol Genet 14:255-65 (2005) doi:10.1093/hmg/ddi023
